Relations of Homo sapiens H3C14 in NCI Pathway Interaction Database, through Pathway Commons
The pairs below are inferred automatically from reactions and complexes. Any citations are for those, not for the pair itself.

H3C14 has its state changed by HDAC10 [PMID 8843877, 9139820, 9150135, 9150137, 9651585, 9790534 and 51 more]; HDAC9.